EC 3.3.2.10: soluble epoxide hydrolase (BRENDA) (part 12 of 26)

Inhibitors (-) (continued):
- p-Hydroxymercuriphenylsulfonate; Homo sapiens, Macaca mulatta, Mus musculus, Oryctolagus cuniculus, Rattus norvegicus [Wixtrom 1985, Meijer 1985b]
- p-nitrobenzamide; Agrobacterium tumefaciens [Rink 2000]
- Pb2+ (20% inhibition at 1 mM); Homo sapiens [Draper 1999]
- Pb2+ (25% inhibition at 1 mM); Rattus norvegicus [Draper 1999]
- Pb2+ (30% inhibition at 1 mM); Mus musculus [Draper 1999]
- Pb2+ (60% inhibition at 1 mM); Solanum tuberosum [Draper 1999]
- Pb2+ (inhibition of Mg2+-dependent acrtivity); Homo sapiens [Newman 2003]
- peroxynitrite (causes nitration on several tyrosine residues including Tyr383 and Tyr466); Homo sapiens, Mus musculus [Barbosa-Sicard 2009]
- phenoxyacetamide; Agrobacterium tumefaciens [Rink 2000]
- phenyl(3-phenyloxiran-2-yl)methanol (IC50 is 0.0126 mM); Mus musculus [Morisseau 1998]
- phenyl(3-phenyloxiran-2-yl)methanol (IC50 is 0.022 mM); Homo sapiens [Morisseau 1998]
- phenyl(3-phenyloxiran-2-yl)methanone (IC50 is 0.0003 mM); Homo sapiens [Morisseau 1998]
- phenyl(3-phenyloxiran-2-yl)methanone (IC50 is 0.0029 mM); Mus musculus [Morisseau 1998]
- phenyl-1,2-ethanediol (product inhibition, 50% inhibition at 50 mM); Danio rerio [Woo 2012b]
- phenylacetamide; Agrobacterium tumefaciens [Rink 2000]
- Phenylcarbamate; Agrobacterium tumefaciens [Rink 2000]
- Phenylglyoxal (19% inhibition at 1 mM at pH 7.4); Homo sapiens [Dietze 1993a]
- Phenylglyoxal (22% inhibition at 1 mM at pH 7.4); Mus musculus [Dietze 1993a]
- phenylthioisocyanate (34% inhibition at 1 mM at pH 7.4); Mus musculus [Dietze 1993a]
- phenylthioisocyanate (54% inhibition at 1 mM at pH 7.4); Homo sapiens [Dietze 1993a]
- PMSF (27% inhibition at 1 mM at pH 7.4); Mus musculus [Dietze 1993a]
- pyridine-2-carboxylic acid (3,3-diphenyl-propyl)-amide; Homo sapiens, Rattus norvegicus [Eldrup 2009]
- pyridine-3-sulfonic acid 3,3-(diphenylpropyl)-amide; Homo sapiens, Rattus norvegicus [Eldrup 2009]
- quercetin (1 mM, 75% inhibition); Brassica napus [Bellevik 2002a]
- racemic 2,3-epoxy-1,3-diphenyl-1-propanol (IC50 is 0.029 mM); Mus musculus [Dietze 1991]
- racemic 2,3-epoxy-3-(4-fluorophenyl)-1-phenyl-1-propanol (IC50 is 0.032 mM); Mus musculus [Dietze 1991]
- racemic 2,3-epoxy-3-(4-nitrophenyl)-1-phenyl-1-propanol (IC50 is 0.0017 mM); Mus musculus [Dietze 1991]
- racemic 3,4-epoxy-4-(4-nitrophenyl)-1-butanol (IC50 is 0.012 mM); Mus musculus [Dietze 1991]
- racemic 3-(4-nitrophenyl)glycidol (IC50 is 0.005 mM); Mus musculus [Dietze 1991]
- scopoletin (coumarin derivative from mulberry leaves, competitive); Homo sapiens [Li 2020]
- scopolin (coumarin derivative from mulberry leaves, competitive); Homo sapiens [Li 2020]
- siduron; Homo sapiens [Morisseau 2008]
- Sodium dodecyl sulfate (IC50 is above 0.1 mM); Homo sapiens [Tran 2005]
- sodium dodecyl sulfonate (IC50 is 0.05 mM); Homo sapiens [Tran 2005]
- sodium orthovanadate (9% inhibition at 0.1 mM); Homo sapiens [Newman 2003]
- sorafenib (a vascular endothelial growth factor receptor, inhibits sEH, effects in vivo, causes a shift in oxylipid profile and reduces the acute inflammatory response, overview. Reverses lipopolysaccharide-induced hypotension); Homo sapiens [Liu 2009b]
- styrene oxide; Homo sapiens, Macaca mulatta, Mus musculus, Oryctolagus cuniculus, Rattus norvegicus [Wixtrom 1985, Chang 1991, Thomas 1990]
- styrene oxide (inhibits hydration of trans-9,10-epoxystearate); Glycine max [Blee 1992]
- substituted chalcone oxides; Homo sapiens, Macaca mulatta, Mus musculus, Oryctolagus cuniculus, Rattus norvegicus [Wixtrom 1985]
- t-butyl 4-[2-[(5-chloro-1,3-benzoxazol-2-yl)amino]-2-oxoethyl]piperidine-1-carboxylate (IC50 value in COS-7 cell assay 1.5 nM, 43% remiaining stability in human microsomes); Homo sapiens [Xing 2011]
- taurocholic acid (IC50 is 0.09 mM); Homo sapiens [Tran 2005]
- taurolithocholic acid 3-sulfate (IC50 is above 0.1 mM); Homo sapiens [Tran 2005]
- tert-butyl 4-[([1-[(2,4-dimethylphenyl)sulfonyl]piperidin-4-yl]carbonyl)amino]piperidine-1-carboxylate; Homo sapiens [Pecic 2013]
- tetrahydrofuran; Mus musculus, Brassica napus, Priestia megaterium [Meijer 1985b, Bellevik 2002a, Gong 2003]
- tetrahydrofuran (73% loss of activity with 1% tetrahydrofuran, 98% loss of activity with 5% tetrahydrofuran); Mus musculus [Chang 1991]
- tetrahydrofuran (hydration of trans-stilbene oxide); Rattus norvegicus [Schladt 1988a]
- tetraisopropyl methylenediphosphonate (IC50 is above 0.1 mM); Homo sapiens [Tran 2005]
- trans-(2R,3R)-3-phenylglycidol (23% inhibition of recombinant and of native enzyme at 0.057 mM); Solanum tuberosum [Stapleton 1994]
- trans-(2R,3R)-3-phenylglycidol (IC50 for the R-enantiomer is about 3.9 mM); Mus musculus [Dietze 1993b]
- trans-(2S,3S)-3-phenylglycidol (98% inhibition of recombinant and 85% inhibition of native enzyme at 0.057 mM); Solanum tuberosum [Stapleton 1994]
- trans-(2S,3S)-3-phenylglycidol (IC50 for the S-enantiomer is about 2.2 mM); Mus musculus [Dietze 1993b]
- trans-1-adamantan-1-yl-3-(4-benzyloxycyclohexyl)urea; Homo sapiens [Hwang 2007]
- trans-1-adamantan-1-yl-3-[4-(2,6-dichlorobenzyloxy)cyclohexyl]-urea; Homo sapiens [Hwang 2007]
- trans-1-adamantan-1-yl-3-[4-(2,6-difluorobenzyloxy)cyclohexyl]-urea; Homo sapiens [Hwang 2007]
- trans-1-adamantan-1-yl-3-[4-(2-methylbenzyloxy)cyclohexyl]-urea; Homo sapiens [Hwang 2007]
- trans-1-adamantan-1-yl-3-[4-(3,5-difluorophenoxy)cyclohexyl]-urea; Homo sapiens [Hwang 2007]
- trans-1-adamantan-1-yl-3-[4-(4-bromobenzyloxy)cyclohexyl]-urea; Homo sapiens [Hwang 2007]
- trans-1-phenylpropylene oxide (IC50 for the S-enantiomer is 3.47 mM, and for the R-enantiomer 2.98 mM); Mus musculus [Dietze 1993b]
- trans-2-methyl-3-phenylglycidol (IC50 for the S-enantiomer is 1.52 mM, and for the R-enantiomer 2.0 mM); Mus musculus [Dietze 1993b]
- trans-3-(4-bromophenyl)glycidol (IC50 for the S-enantiomer is 0.12 mM, and for the R-enantiomer 0.77 mM); Mus musculus [Dietze 1993b]
- trans-3-(4-nitrophenyl)glycidol (IC50 for the S-enantiomer is 0.013 mM, and for the R-enantiomer 4.24 mM); Mus musculus [Dietze 1993b]
- trans-3-(4-nitrophenyl)glycidyl acetate (IC50 for the S-enantiomer is 0.232 mM, and for the R-enantiomer 0.39 mM); Mus musculus [Dietze 1993b]
- trans-3-(4-nitrophenyl)glycidyl benzoate (IC50 for the S-enantiomer is 0.229 mM, and for the R-enantiomer 0.10 mM); Mus musculus [Dietze 1993b]
- trans-3-methylglycidyl 4-nitrobenzoate (the S-enantiomer shows 20% inhibition at 0.8 mM, the R-enantiomer 16.5% inhibition at 0.8 mM); Mus musculus [Dietze 1993b]
- trans-4-((4-(3-adamantylureido)-cyclohexyl)oxy)-benzoic acid; Homo sapiens [Burmistrov 2014]
- trans-4-(4-(3-adamantan-1-yl-ureido)-cyclohexyloxy)-benzoic acid; Homo sapiens [Shen 2009c]
- trans-4-(4-(3-adamantan-1-yl-ureido)-cyclohexyloxy)-benzoic acid (i.e. t-AUCB); Homo sapiens, Mus musculus [Qiu 2011]
- trans-4-(4-[3-(4-trifluoromethoxyphenyl)ureido]cyclohexyloxy)benzoic acid; Homo sapiens [Hwang 2007]
- trans-4-[4-(3-adamantan-1-yl-ureido)-cyclohexyloxy]-benzoic acid; Gallus gallus, Homo sapiens [Shihadih 2015, Amano 2014]
- trans-4-[4-(3-adamantan-1-yl-ureido)-cyclohexyloxy]-benzoic acid (i.e. t-AUCB); Canis lupus familiaris, Homo sapiens [Tsai 2010]
- trans-4-[4-(3-adamantan-1-yl-ureido)-cyclohexyloxy]-benzoic acid (i.e. t-AUCB, causes enzyme inhibition that is protective against ischemia-reperfusion injury, reversible by 14,15-epoxyeicosatrienoic acid, mechanisms, overview); Mus musculus [Chaudhary 2010]
- trans-4-[4-(3-adamantan-1-yl-ureido)-cyclohexyloxy]-benzoic acid (i.e. tAUCB, shows beneficial effects in cardiac hypertrophy, evaluation in a clinically relevant murine model of myocardial infarction, overview); Mus musculus [Li 2009]
- trans-4-[4-(3-adamantan-1-yl-ureido)cyclohexyloxy]-benzoic acid; Homo sapiens [Liu 2009b]
- trans-4-[4-(3-adamantan-1-yl-ureido)cyclohexyloxy]benzoic acid (potent sEH inhibitor); Homo sapiens, Mus musculus, Rattus norvegicus [Liu 2009a]
- trans-4-[4-(3-adamantan-1-ylureido)-cyclohexyloxy]-benzoic acid (i.e. t-AUCB); Mus musculus [Liu 2010, Luo 2010]
- trans-4-[4-(3-adamantan-1-ylureido)-cyclohexyloxy]-benzoic acid (t-AUCB); Homo sapiens [Amano 2015]
- trans-4-[4-(3-adamantan-1-ylureido)-cyclohexyloxy]-benzoic acid (t-AUCB, a tight binding inhibitor of enzyme sEH); Homo sapiens, Mus musculus, Rattus norvegicus [Liu 2015]
- trans-4-[4-(3-adamantan-1-ylureido)cyclohexyloxy]-benzoic acid; Homo sapiens, Mus musculus, Danio rerio [Keserue 2010, Froemel 2012]
- trans-4-[4-(3-adamantan-1-ylureido)cyclohexyloxy]-benzoic acid (i.e. t-AUCB); Mus musculus [Mangels 2016]
- trans-4-[4-(3-adamantan-1-ylureido)cyclohexyloxy]benzoic acid; Canis lupus, Felis catus, Homo sapiens, Mesocricetus auratus, Mus musculus, Rattus norvegicus [Hwang 2007, Morisseau 2008]
- trans-4-[4-[3-(4-trifluoromethoxyphenyl)-ureido]-cyclohexyloxy]benzoic acid; Homo sapiens, Rattus norvegicus [Lee 2014]
- trans-4-{4-[3-(4-trifluoromethoxyphenyl)-ureido]cyclohexyloxy}benzoic acid; Mus musculus [Sun 2014]
- trans-4[4-(3-adamantanyl-1-yl-ureido)cyclohexyloxy]-benzoic acid (i.e.tAUCB); Mus musculus [Manhiani 2009]
- trans-9,10-epoxystearate (1 mM, 20% inhibition of hydration of 0.025 mM cis-9,10-epoxystearate); Glycine max [Blee 1992]
- trans-limonene epoxide (weak); Aspergillus niger [Morisseau 1999]
- trans-stilbene oxide (inhibits hydration of trans-9,10-epoxystearate); Glycine max [Blee 1992]
- trichloropropene oxide; Homo sapiens, Aspergillus niger [Schladt 1988b, Morisseau 1999]
- trichloropropene oxide (weak inhibitor); Homo sapiens [Morisseau 2008]
- trichloropropylene oxide; Mus musculus [Meijer 1985b]
- triclocarban; Homo sapiens [Morisseau 2008]
- Urea; Agrobacterium tumefaciens [Rink 2000]
- valpromide; Homo sapiens [Xie 2010]
- Zn2+; Mus musculus, Rattus norvegicus [Morisseau 2005]
- Zn2+ (40% inhibition at 1 mM); Solanum tuberosum [Draper 1999]
- Zn2+ (5 mM, more than 90% inhibition); Priestia megaterium [Gong 2003]
- Zn2+ (complete inhibition at 1 mM); Homo sapiens, Mus musculus [Draper 1999]
- Zn2+ (inhibition of phosphatase activity and epoxide hydrolase activity); Homo sapiens [Newman 2003]
- Zn2+ (noncompetitive, inhibits epoxide hydrolase and phosphatase activities, allosteric mechanism); Homo sapiens [Morisseau 2005]
- Zn2+ (over 95% inhibition at 1 mM); Rattus norvegicus [Draper 1999]

Ki:
- SPEH1 displays the same pattern of inhibition as the nematode soluble epoxide hydrolase homolog CEEH1; Strongylocentrotus purpuratus [Harris 2008]
- inhibition kinetics; Mus musculus, Homo sapiens [Morisseau 1998]
- 0.00000002 mM for 1-[4-(1,1,1,2,3,3,3-heptafluoropropan-2-yl)phenyl]-3-[1-(2-methylbutanoyl)piperidin-4-yl]urea (in sodium phosphate buffer (0.1 M, pH 7.4), at 30°C); Homo sapiens [Lee 2014]
- 0.00000002 mM for 1-[4-(1,1,1,2,3,3,3-heptafluoropropan-2-yl)phenyl]-3-[1-(3,3,3-trifluoropropanoyl)piperidin-4-yl]urea (Ki below 0.00000002 mM, in sodium phosphate buffer (0.1 M, pH 7.4), at 30°C); Homo sapiens [Lee 2014]
- 0.00000019 mM for 1-[1-[(2S)-2-methylbutanoyl]piperidin-4-yl]-3-[4-(trifluoromethoxy)phenyl]urea (in sodium phosphate buffer (0.1 M, pH 7.4), at 30°C); Homo sapiens [Lee 2014]
- 0.00000022 mM for 1-[1-[(2S)-2-methylbutanoyl]piperidin-4-yl]-3-[4-(trifluoromethyl)phenyl]urea (in sodium phosphate buffer (0.1 M, pH 7.4), at 30°C); Homo sapiens [Lee 2014]
- 0.00000023 mM for 1-(cis-4-ethylcyclohexyl)-3-[1-(2-methylbutanoyl)piperidin-4-yl]urea (in sodium phosphate buffer (0.1 M, pH 7.4), at 30°C); Homo sapiens [Lee 2014]
- 0.00000031 mM for 1-[1-(2-methylpropanoyl)piperidin-4-yl]-3-[4-(trifluoromethoxy)phenyl]urea (in sodium phosphate buffer (0.1 M, pH 7.4), at 30°C); Homo sapiens [Lee 2014]
- 0.00000036 mM for 1-[1-(2-methylbutanoyl)piperidin-4-yl]-3-[4-(trifluoromethoxy)phenyl]urea (in sodium phosphate buffer (0.1 M, pH 7.4), at 30°C); Homo sapiens [Lee 2014]
- 0.00000037 mM for 1-[1-(2-methylbutanoyl)piperidin-4-yl]-3-[4-(trifluoromethyl)phenyl]urea (in sodium phosphate buffer (0.1 M, pH 7.4), at 30°C); Homo sapiens [Lee 2014]
- 0.00000043 mM for 1-[4-(trifluoromethyl)phenyl]-3-[1-(3,3,3-trifluoropropanoyl)piperidin-4-yl]urea (in sodium phosphate buffer (0.1 M, pH 7.4), at 30°C); Homo sapiens [Lee 2014]
- 0.00000044 mM for 1-[1-(butylsulfonyl)piperidin-4-yl]-3-[4-(trifluoromethoxy)phenyl]urea (in sodium phosphate buffer (0.1 M, pH 7.4), at 30°C); Homo sapiens [Lee 2014]
- 0.00000049 mM for 1-[1-(3-methylbutanoyl)piperidin-4-yl]-3-[4-(trifluoromethyl)phenyl]urea (in sodium phosphate buffer (0.1 M, pH 7.4), at 30°C); Homo sapiens [Lee 2014]
- 0.00000049 mM for 1-[1-(cyclopropylcarbonyl)piperidin-4-yl]-3-[4-(trifluoromethyl)phenyl]urea (in sodium phosphate buffer (0.1 M, pH 7.4), at 30°C); Homo sapiens [Lee 2014]
- 0.00000066 mM for 1-[1-(2-methylpropanoyl)piperidin-4-yl]-3-[4-(trifluoromethyl)phenyl]urea (in sodium phosphate buffer (0.1 M, pH 7.4), at 30°C); Homo sapiens [Lee 2014]
- 0.00000091 mM for 1-trifluoromethoxyphenyl-3-(1-propionylpiperidin-4-yl)-urea (in sodium phosphate buffer (0.1 M, pH 7.4), at 30°C); Homo sapiens [Lee 2014]
- 0.00000098 mM for 1-[1-(butylsulfonyl)piperidin-4-yl]-3-[4-(trifluoromethyl)phenyl]urea (in sodium phosphate buffer (0.1 M, pH 7.4), at 30°C); Homo sapiens [Lee 2014]
- 0.00000099 mM for 1-cycloheptyl-3-[1-(2-methylbutanoyl)piperidin-4-yl]urea (in sodium phosphate buffer (0.1 M, pH 7.4), at 30°C); Homo sapiens [Lee 2014]
- 0.00000117 mM for 1-[1-(2-methylbutanoyl)piperidin-4-yl]-3-[4-(propan-2-yl)phenyl]urea (in sodium phosphate buffer (0.1 M, pH 7.4), at 30°C); Homo sapiens [Lee 2014]
- 0.00000117 mM for 1-[1-(propan-2-ylsulfonyl)piperidin-4-yl]-3-[4-(trifluoromethyl)phenyl]urea (in sodium phosphate buffer (0.1 M, pH 7.4), at 30°C); Homo sapiens [Lee 2014]
- 0.0000012 mM for 1-[1-(4,4,4-trifluorobutanoyl)piperidin-4-yl]-3-[4-(trifluoromethyl)phenyl]urea (in sodium phosphate buffer (0.1 M, pH 7.4), at 30°C); Homo sapiens [Lee 2014]
- 0.00000122 mM for 1-[1-(cyclopropylsulfonyl)piperidin-4-yl]-3-[4-(trifluoromethyl)phenyl]urea (in sodium phosphate buffer (0.1 M, pH 7.4), at 30°C); Homo sapiens [Lee 2014]
- 0.00000147 mM for 1-[1-(propylsulfonyl)piperidin-4-yl]-3-[4-(trifluoromethyl)phenyl]urea (in sodium phosphate buffer (0.1 M, pH 7.4), at 30°C); Homo sapiens [Lee 2014]
- 0.00000174 mM for 1-[1-(ethylsulfonyl)piperidin-4-yl]-3-[4-(trifluoromethyl)phenyl]urea (in sodium phosphate buffer (0.1 M, pH 7.4), at 30°C); Homo sapiens [Lee 2014]
- 0.00000179 mM for 1-[1-[(2,2,2-trifluoroethyl)sulfonyl]piperidin-4-yl]-3-[4-(trifluoromethyl)phenyl]urea (in sodium phosphate buffer (0.1 M, pH 7.4), at 30°C); Homo sapiens [Lee 2014]
- 0.00000223 mM for 1-(1-butanoylpiperidin-4-yl)-3-[4-(trifluoromethyl)phenyl]urea (in sodium phosphate buffer (0.1 M, pH 7.4), at 30°C); Homo sapiens [Lee 2014]
- 0.00000244 mM for 1-(4-tert-butylphenyl)-3-[1-(2-methylbutanoyl)piperidin-4-yl]urea (in sodium phosphate buffer (0.1 M, pH 7.4), at 30°C); Homo sapiens [Lee 2014]
- 0.00000296 mM for 1-(1-propanoylpiperidin-4-yl)-3-[4-(trifluoromethyl)phenyl]urea (in sodium phosphate buffer (0.1 M, pH 7.4), at 30°C); Homo sapiens [Lee 2014]
- 0.0000031 mM for 1,8-(octamethylene)bis[(adamant-1-ylethyl)urea] (pH and temperature not specified in the publication); Homo sapiens [Burmistrov 2014]
- 0.00000423 mM for 1-cyclohexyl-3-[1-(2-methylbutanoyl)piperidin-4-yl]urea (in sodium phosphate buffer (0.1 M, pH 7.4), at 30°C); Homo sapiens [Lee 2014]
- 0.00000716 mM for 1-[1-(methylsulfonyl)piperidin-4-yl]-3-[4-(trifluoromethyl)phenyl]urea (in sodium phosphate buffer (0.1 M, pH 7.4), at 30°C); Homo sapiens [Lee 2014]
- 0.000011 mM for 4-(1H-pyrrol-1-yl)-N-[4-(trifluoromethoxy)phenyl]-piperidinecarboxamide; Rattus norvegicus [Eldrup 2010]
- 0.0000112 mM for 2-[1-[(2S)-2-methylbutanoyl]piperidin-4-yl]-N-[4-(trifluoromethoxy)phenyl]acetamide (in sodium phosphate buffer (0.1 M, pH 7.4), at 30°C); Homo sapiens [Lee 2014]
- 0.0000146 mM for 1-(1-acetylpiperidin-4-yl)-3-[4-(trifluoromethyl)phenyl]urea (in sodium phosphate buffer (0.1 M, pH 7.4), at 30°C); Homo sapiens [Lee 2014]
- 0.000017 mM for sorafenib; Homo sapiens [Liu 2009b]
- 0.00003 mM for dicyclohexylurea (native enzyme); Rattus norvegicus [Cronin 2003]
- 0.000111 mM for N-[1-[(2S)-2-methylbutanoyl]piperidin-4-yl]-2-[4-(trifluoromethoxy)phenyl]acetamide (in sodium phosphate buffer (0.1 M, pH 7.4), at 30°C); Homo sapiens [Lee 2014]
- 0.0003 mM for scopoletin (pH 7, temperature not specified in the publication); Homo sapiens [Li 2020]
- 0.0005 mM for 4-fluorochalcone oxide (native enzyme); Rattus norvegicus [Cronin 2003]
- 0.00058 mM for Zn2+ (pH 7.4, 37°C, recombinant enzyme, uncompetitive inhibition type); Mus musculus [Draper 1999]
- 0.001 mM for moracin B (pH 7, temperature not specified in the publication); Homo sapiens [Li 2020]
- 0.0012 mM for aesculetin (pH 7, temperature not specified in the publication); Homo sapiens [Li 2020]
- 0.0015 mM for moracin M (pH 7, temperature not specified in the publication); Homo sapiens [Li 2020]
- 0.00158 mM for (2E,6E)-7-(2H-1,3-benzodioxol-5-yl)-N-(2-methylpropyl)hepta-2,6-dienamide (pH not specified in the publication, 37°C); Homo sapiens [Liu 2019]
- 0.0021 mM for moracin J (pH 7, temperature not specified in the publication); Homo sapiens [Li 2020]
- 0.0029 mM for (2E,4E)-5-(2H-1,3-benzodioxol-5-yl)-N-(2-methylpropyl)penta-2,4-dienamide (pH not specified in the publication, 37°C); Homo sapiens [Liu 2019]
- 0.00435 mM for (2E)-5-(2H-1,3-benzodioxol-5-yl)-N-(2-methylpropyl)pent-2-enamide (pH not specified in the publication, 37°C); Homo sapiens [Liu 2019]
- 0.0054 mM for scopolin (pH 7, temperature not specified in the publication); Homo sapiens [Li 2020]
- 0.0058 mM for moracin M 3'-O-beta-glucopyranoside (pH 7, temperature not specified in the publication); Homo sapiens [Li 2020]
- 0.02 mM for Zn2+; Homo sapiens [Morisseau 2005]
- 0.023 mM for Zn2+ (pH 7.4, 37°C, noncompetitive inhibition type); Homo sapiens [Draper 1999]
- 0.026 mM for N,N'-dicyclohexylurea (purified recombinant enzyme); Rattus norvegicus [Yu 2000]
- 0.03 mM for phenylacetamide (pH 9.0, 30°C, wild-type enzyme); Agrobacterium tumefaciens [Rink 2000]
- 0.2 mM for phenylacetamide (pH 9.0, 30°C, mutant enzyme Q134A); Agrobacterium tumefaciens [Rink 2000]
- 0.27 mM for phenylacetamide (pH 9.0, 30°C, mutant enzyme Y215A); Agrobacterium tumefaciens [Rink 2000]
- 0.6 mM for phenoxyacetamide (pH 9.0, 30°C, wild-type enzyme); Agrobacterium tumefaciens [Rink 2000]
- 0.62 mM for Zn2+ (pH 7.4, 37°C, recombinant enzyme, noncompetitive inhibition type); Solanum tuberosum [Draper 1999]
- 0.75 mM for phenylacetamide (pH 9.0, 30°C, mutant enzyme Y215F); Agrobacterium tumefaciens [Rink 2000]
- 1.1 mM for Benzamide (pH 9.0, 30°C, wild-type enzyme); Agrobacterium tumefaciens [Rink 2000]
- 1.6 mM for Phenylcarbamate (pH 9.0, 30°C, wild-type enzyme); Agrobacterium tumefaciens [Rink 2000]
- 2 mM for p-nitrobenzamide (pH 9.0, 30°C, wild-type enzyme); Agrobacterium tumefaciens [Rink 2000]
- 2 mM for phenylacetamide (pH 9.0, 30°C, mutant enzyme Y152F); Agrobacterium tumefaciens [Rink 2000]
- 3 mM for p-chlorobenzamide (pH 9.0, 30°C, wild-type enzyme); Agrobacterium tumefaciens [Rink 2000]
- 3.5 mM for Chloroacetamide (pH 9.0, 30°C, wild-type enzyme); Agrobacterium tumefaciens [Rink 2000]
- 37 mM for acetamide (pH 9.0, 30°C, wild-type enzyme); Agrobacterium tumefaciens [Rink 2000]
- 5 mM for Urea (pH 9.0, 30°C, wild-type enzyme); Agrobacterium tumefaciens [Rink 2000]

References:
[Wixtrom 1985] Wixtrom, R.N.; Hammock, B.D. Membrane-bound and soluble-fraction epoxide hydrolases (1985), Biochem. Pharmacol. Toxicol., 1, 1-93.
[Meijer 1985b] Meijer, J.; Depierre, J.W. Properties of cytosolic epoxide hydrolase purified from the liver of untreated and clofibrate-treated mice. Characterization of optimal assay conditions, substrate specificity and effects of modulators on the catalytic activity (1985), Eur. J. Biochem., 150, 7-16.
[Schladt 1988a] Schladt, L.; Hartman, R.; Woerner, W.; Thomas, H.; Oesch, F. Purification and characterization of rat-liver cytosolic epoxide hydrolase (1988), Eur. J. Biochem., 176, 31-37.
[Schladt 1988b] Schladt, L.; Thomas, H.; Hartmann, R.; Oesch, F. Human liver cytosolic epoxide hydrolases (1988), Eur. J. Biochem., 176, 715-723.
[Blee 1992] Blee, E.; Schuber, F. Occurence of fatty acid epoxide hydrolases in soybean (Glycine max) (1992), Biochem. J., 282, 711-714.
[Morisseau 1999] Morisseau, C.; Archelas, A.; Guitton, C.; Faucher, D.; Furstoss, R.; Baratti, J.C. Purification and characterization of a highly enantioselective epoxide hydrolase from Aspergillus niger (1999), Eur. J. Biochem., 263, 386-395.
[Chang 1991] Chang, C.; Gill, S.S. Purification and characterization of an epoxide hydrolase from the peroxisomal fraction of mouse liver (1991), Arch. Biochem. Biophys., 285, 276-284.
[Thomas 1990] Thomas, H.; Schladt, L.; Doehmer, J.; Knehr, M.; Oesch, F. Rat and human liver cytosolic epoxide hydrolases: evidence for multiple forms at the level of protein and mRNA (1990), Environ. Health Perspect., 88, 49-55.
[Rink 2000] Rink, R.; Kingma, J.; Lutje Spelberg, J.H.; Janssen, D.B. Tyrosine residues serve as proton donor in the catalytic mechanism of epoxide hydrolase from Agrobacterium radiobacter (2000), Biochemistry, 39, 5600-5613.
[Bellevik 2002a] Bellevik, S.; Zhang, J.; Meijer, J. Brassica napus soluble epoxide hydrolase (BNSEH1) (2002), Eur. J. Biochem., 269, 5295-5302.
[Newman 2003] Newman, J.W.; Morisseau, C.; Harris, T.R.; Hammock, B.D. The soluble epoxide hydrolase encoded by EPXH2 is a bifunctional enzyme with novel lipid phosphate phosphatase activity (2003), Proc. Natl. Acad. Sci. USA, 100, 1558-1563.
[Morisseau 2005] Morisseau, C.; Hammock, B.D. Epoxide hydrolases: mechanisms, inhibitor designs, and biological roles (2005), Annu. Rev. Pharmacol. Toxicol., 45, 311-333.
[Morisseau 1998] Morisseau, C.; Du, G.; Newman, J.W.; Hammock, B.D. Mechanism of mammalian soluble epoxide hydrolase inhibition by chalcone oxide derivatives (1998), Arch. Biochem. Biophys., 356, 214-228.
[Dietze 1991] Dietze, E.C.; Kuwano, E.; Casa, J.; Hammock, B.D. Inhibition of cytosolic epoxide hydrolase by trans-3-phenylglycidols (1991), Biochem. Pharmacol., 42, 1163-1175.
[Tran 2005] Tran, K.L.; Aronov, P.A.; Tanaka, H.; Newman, J.W.; Hammock, B.D.; Morisseau, C. Lipid sulfates and sulfonates are allosteric competitive inhibitors of the N-terminal phosphatase activity of the mammalian soluble poxide hydrolase (2005), Biochemistry, 44, 12179-12187.
[Yu 2000] Yu, Z.; Xu, F.; Huse, L.M.; Morisseau, C.; Draper, A.J.; Newman, J.W.; Parker, C.; Graham, L.; Engler, M.M.; Hammock, B.D.; Zeldin, D.C.; Kroetz, D.L. Soluble epoxide hydrolase regulates hydrolysis of vasoactive epoxyeicosatrienoic acids (2000), Circ. Res., 87, 992-998.
[Dietze 1993a] Dietze, E.C.; Stephens, J.; Magdalou, J.; Bender, D.M.; Moyer, M.; Fowler, B.; Hammock, B.D. Inhibition of human and murine cytosolic epoxide hydrolase by group-selective reagents (1993), Comp. Biochem. Physiol. B, 104, 299-308.
[Dietze 1993b] Dietze, E.D.; Kuwano, E.; Hammock, B.D. The interaction of cytosolic epoxide hydrolase with chiral epoxides (1993), Int. J. Biochem., 25, 43-52.
[Stapleton 1994] Stapleton, A.; Beetham, J.K.; Pinot, F.; Garbarino, J.E.; Rockhold, D.R.; Friedman, M.; Hammock, B.D.; Belknap, W.R. Cloning and expression of soluble epoxide hydrolase from potato (1994), Plant J., 6, 251-258.
[Cronin 2003] Cronin, A.; Mowbray, S.; Duerk, H.; Homburg, S.; Fleming, I.; Fisslthaler, B.; Oesch, F.; Arand, M. The N-terminal domain of mammalian soluble epoxide hydrolase is a phosphatase (2003), Proc. Natl. Acad. Sci. USA, 100, 1552-1557.
[Draper 1999] Draper, A.J.; Hammock, B.D. Inhibition of soluble and microsomal epoxide hydrolase by zinc and other metals (1999), Toxicol. Sci., 52, 26-32.
[Gong 2003] Gong, P.F.; Xu, J.H.; Tang, Y.F.; Wu, H.Y. Improved catalytic performance of Bacillus megaterium epoxide hydrolase in a medium containing Tween-80 (2003), Biotechnol. Prog., 19, 652-654.
[Hwang 2007] Hwang, S.H.; Tsai, H.J.; Liu, J.Y.; Morisseau, C.; Hammock, B.D. Orally bioavailable potent soluble epoxide hydrolase inhibitors (2007), J. Med. Chem., 50, 3825-3840.
[Liu 2009a] Liu, J.Y.; Tsai, H.J.; Hwang, S.H.; Jones, P.D.; Morisseau, C.; Hammock, B.D. Pharmacokinetic optimization of four soluble epoxide hydrolase inhibitors for use in a murine model of inflammation (2009), Br. J. Pharmacol., 156, 284-296.
[Harris 2008] Harris, T.R.; Aronov, P.A.; Hammock, B.D. Soluble epoxide hydrolase homologs in Strongylocentrotus purpuratus suggest a gene duplication event and subsequent divergence (2008), DNA Cell Biol., 27, 467-477.
[Morisseau 2008] Morisseau, C.; Hammock, B.D. Gerry Brooks and epoxide hydrolases: four decades to a pharmaceutical (2008), Pest Manag. Sci., 64, 594-609.
[Manhiani 2009] Manhiani, M.; Quigley, J.E.; Knight, S.F.; Tasoobshirazi, S.; Moore, T.; Brands, M.W.; Hammock, B.D.; Imig, J.D. Soluble epoxide hydrolase gene deletion attenuates renal injury and inflammation with DOCA-salt hypertension (2009), Am. J. Physiol. Renal Physiol., 297, F740-F748.
[Liu 2010] Liu, J.Y.; Yang, J.; Inceoglu, B.; Qiu, H.; Ulu, A.; Hwang, S.H.; Chiamvimonvat, N.; Hammock, B.D. Inhibition of soluble epoxide hydrolase enhances the anti-inflammatory effects of aspirin and 5-lipoxygenase activation protein inhibitor in a murine model (2010), Biochem. Pharmacol., 79, 880-887.
[Shen 2009c] Shen, H.C.; Ding, F.X.; Deng, Q.; Xu, S.; Tong, X.; Zhang, X.; Chen, Y.; Zhou, G.; Pai, L.Y.; Alonso-Galicia, M.; Roy, S.; Zhang, B.; Tata, J.R.; Berger, J.P.; Colletti, S.L. A strategy of employing aminoheterocycles as amide mimics to identify novel, potent and bioavailable soluble epoxide hydrolase inhibitors (2009), Bioorg. Med. Chem. Lett., 19, 5716-5721.
[Eldrup 2010] Eldrup, A.B.; Soleymanzadeh, F.; Farrow, N.A.; Kukulka, A.; De Lombaert, S. Optimization of piperidyl-ureas as inhibitors of soluble epoxide hydrolase (2010), Bioorg. Med. Chem. Lett., 20, 571-575.
[Keserue 2010] Keserue, B.; Barbosa-Sicard, E.; Schermuly, R.T.; Tanaka, H.; Hammock, B.D.; Weissmann, N.; Fisslthaler, B.; Fleming, I. Hypoxia-induced pulmonary hypertension: comparison of soluble epoxide hydrolase deletion vs. inhibition (2010), Cardiovasc. Res., 85, 232-240.
[Qiu 2011] Qiu, H.; Li, N.; Liu, J.Y.; Harris, T.R.; Hammock, B.D.; Chiamvimonvat, N. Soluble epoxide hydrolase inhibitors and heart failure (2011), Cardiovasc. Ther., 29, 99-111.
[Tsai 2010] Tsai, H.J.; Hwang, S.H.; Morisseau, C.; Yang, J.; Jones, P.D.; Kasagami, T.; Kim, I.H.; Hammock, B.D. Pharmacokinetic screening of soluble epoxide hydrolase inhibitors in dogs (2010), Eur. J. Pharm. Sci., 40, 222-238.
[Barbosa-Sicard 2009] Barbosa-Sicard, E.; Froemel, T.; Keserue, B.; Brandes, R.P.; Morisseau, C.; Hammock, B.D.; Braun, T.; Krueger, M.; Fleming, I. Inhibition of the soluble epoxide hydrolase by tyrosine nitration (2009), J. Biol. Chem., 284, 28156-28163.
[Chaudhary 2010] Chaudhary, K.R.; Abukhashim, M.; Hwang, S.H.; Hammock, B.D.; Seubert, J.M. Inhibition of soluble epoxide hydrolase by trans-4-[4-(3-adamantan-1-yl-ureido)-cyclohexyloxy]-benzoic acid is protective against ischemia-reperfusion injury (2010), J. Cardiovasc. Pharmacol., 55, 67-73.
[Eldrup 2009] Eldrup, A.B.; Soleymanzadeh, F.; Taylor, S.J.; Muegge, I.; Farrow, N.A.; Joseph, D.; McKellop, K.; Man, C.C.; Kukulka, A.; De Lombaert, S. Structure-based optimization of arylamides as inhibitors of soluble epoxide hydrolase (2009), J. Med. Chem., 52, 5880-5895.
[Li 2009] Li, N.; Liu, J.Y.; Timofeyev, V.; Qiu, H.; Hwang, S.H.; Tuteja, D.; Lu, L.; Yang, J.; Mochida, H.; Low, R.; Hammock, B.D.; Chiamvimonvat, N. Beneficial effects of soluble epoxide hydrolase inhibitors in myocardial infarction model: Insight gained using metabolomic approaches (2009), J. Mol. Cell. Cardiol., 47, 835-845.
[Luo 2010] Luo, P.; Chang, H.H.; Zhou, Y.; Zhang, S.; Hwang, S.H.; Morisseau, C.; Wang, C.Y.; Inscho, E.W.; Hammock, B.D.; Wang, M.H. Inhibition or deletion of soluble epoxide hydrolase prevents hyperglycemia, promotes insulin secretion, and reduces islet apoptosis (2010), J. Pharmacol. Exp. Ther., 334, 430-438.
[Xie 2010] Xie, W.; Tang, X.; Lu, Q.; Ames, R.S.; Ratcliffe, S.J.; Li, H. Development of a high throughput cell-based assay for soluble epoxide hydrolase using BacMam technology (2010), Mol. Biotechnol., 45, 207-217.
[Liu 2009b] Liu, J.Y.; Park, S.H.; Morisseau, C.; Hwang, S.H.; Hammock, B.D.; Weiss, R.H. Sorafenib has soluble epoxide hydrolase inhibitory activity, which contributes to its effect profile in vivo (2009), Mol. Cancer Ther., 8, 2193-2203.
[Xing 2011] Xing, L.; McDonald, J.J.; Kolodziej, S.A.; Kurumbail, R.G.; Williams, J.M.; Warren, C.J.; ONeal, J.M.; Skepner, J.E.; Roberds, S.L. Discovery of potent inhibitors of soluble epoxide hydrolase by combinatorial library design and structure-based virtual screening (2011), J. Med. Chem., 54, 1211-1222.
[Sun 2014] Sun, D.; Cuevas, A.J.; Gotlinger, K.; Hwang, S.H.; Hammock, B.D.; Schwartzman, M.L.; Huang, A. Soluble epoxide hydrolase-dependent regulation of myogenic response and blood pressure (2014), Am. J. Physiol. Heart Circ. Physiol., 306, H1146-H1153.
[Pecic 2013] Pecic, S.; Pakhomova, S.; Newcomer, M.E.; Morisseau, C.; Hammock, B.D.; Zhu, Z.; Rinderspacher, A.; Deng, S.X. Synthesis and structure-activity relationship of piperidine-derived non-urea soluble epoxide hydrolase inhibitors (2013), Bioorg. Med. Chem. Lett., 23, 417-421.
[Burmistrov 2014] Burmistrov, V.; Morisseau, C.; Lee, K.S.; Shihadih, D.S.; Harris, T.R.; Butov, G.M.; Hammock, B.D. Symmetric adamantyl-diureas as soluble epoxide hydrolase inhibitors (2014), Bioorg. Med. Chem. Lett., 24, 2193-2197.
[Shihadih 2015] Shihadih, D.S.; Harris, T.R.; Yang, J.; Merzlikin, O.; Lee, K.S.; Hammock, B.D.; Morisseau, C. Identification of potent inhibitors of the chicken soluble epoxide hydrolase (2015), Bioorg. Med. Chem. Lett., 25, 276-279.
[Amano 2014] Amano, Y.; Yamaguchi, T.; Tanabe, E. Structural insights into binding of inhibitors to soluble epoxide hydrolase gained by fragment screening and X-ray crystallography (2014), Bioorg. Med. Chem., 22, 2427-2434.
[Lee 2014] Lee, K.S.; Liu, J.Y.; Wagner, K.M.; Pakhomova, S.; Dong, H.; Morisseau, C.; Fu, S.H.; Yang, J.; Wang, P.; Ulu, A.; Mate, C.A.; Nguyen, L.V.; Hwang, S.H.; Edin, M.L.; Mara, A.A.; Wulff, H.; Newcomer, M.E.; Zeldin, D.C.; Hammock, B.D. Optimized inhibitors of soluble epoxide hydrolase improve in vitro target residence time and in vivo efficacy (2014), J. Med. Chem., 57, 7016-7030.
[Froemel 2012] Froemel, T.; Jungblut, B.; Hu, J.; Trouvain, C.; Barbosa-Sicard, E.; Popp, R.; Liebner, S.; Dimmeler, S.; Hammock, B.D.; Fleming, I. Soluble epoxide hydrolase regulates hematopoietic progenitor cell function via generation of fatty acid diols (2012), Proc. Natl. Acad. Sci. USA, 109, 9995-10000.
[Liu 2015] Liu, J.Y.; Tsai, H.J.; Morisseau, C.; Lango, J.; Hwang, S.H.; Watanabe, T.; Kim, I.H.; Hammock, B.D. In vitro and in vivo metabolism of N-adamantyl substituted urea-based soluble epoxide hydrolase inhibitors (2015), Biochem. Pharmacol., 98, 718-731 .
[Amano 2015] Amano, Y.; Tanabe, E.; Yamaguchi, T. Identification of N-ethylmethylamine as a novel scaffold for inhibitors of soluble epoxide hydrolase by crystallographic fragment screening (2015), Bioorg. Med. Chem., 23, 2310-2317 .
[Liu 2019] Liu, Z.B.; Sun, C.P.; Xu, J.X.; Morisseau, C.; Hammock, B.D.; Qiu, F. Phytochemical constituents from Scutellaria baicalensis in soluble epoxide hydrolase inhibition kinetics and interaction mechanism merged with simulations (2019), Int. J. Biol. Macromol., 133, 1187-1193 .
[Woo 2012b] Woo, M.H.;Kim, H.S.; Lee, E.Y. Development and characterization of recombinant whole cells expressing the soluble epoxide hydrolase of Danio rerio and its variant for enantioselective resolution of racemic styrene oxides (2012), J. Ind. Eng. Chem., 18, 384-391 .
[Mangels 2016] Mangels, N.; Awwad, K.; Wettenmann, A.; Dos Santos, L.R.; Froemel, T.; Fleming, I. The soluble epoxide hydrolase determines cholesterol homeostasis by regulating AMPK and SREBP activity (2016), Prostaglandins Other Lipid Mediat., 125, 30-39 .
[Li 2020] Li, H.X.; Heo, M.; Go, Y.; Kim, Y.S.; Kim, Y.H.; Yang, S.Y.; Li, W. Coumarin and moracin derivatives from mulberry leaves (Morus alba L.) with soluble epoxide hydrolase inhibitory activity (2020), Molecules, 25, 3967.